References for The Putative Nucleoside Efflux Transporter (NET) Family (TC 9.A.72)

Bucarey, S.A., N.A. Villagra, J.A. Fuentes, and G.C. Mora. (2006). The cotranscribed Salmonella enterica sv. Typhi tsx and impX genes encode opposing nucleoside-specific import and export proteins. Genetics 173: 25-34.